Reaction: Protein serine + H2O = L-serine
Not balanced or not checked.
Compounds:
- Protein serine (MNXM728739; chebi:8572), C4H6N2O3*2, charge 0, SMILES [*]NC(=O)[C@H](CO)NC([*])=O
- H2O (WATER; mnx:WATER), H2O, charge 0, SMILES [H]O[H]
- L-serine (MNXM737787; chebi:33384), C3H7NO3, charge 0, SMILES [NH3+][C@@H](CO)C(=O)[O-]

The same reaction in each source database:
- BiGG: H2O H2O + Protein-linked serine residue (glycosaminoglycan attachment site) = L-Serine

Names: HMR 7197

Source identifiers: BiGG HMR_7197
MetaNetX MNXR158847
